A human signalling or metabolic network element (an asterisk marks a variant)

## Definition
GTP -- MOCS1 -> cPMP -- MOCS2 >> GPHN -> Moco -- MOCOS -> Moco(sulfide)

## Steps
1. GTP is converted or moved to cPMP (Precursor Z) by MOCS1.
2. cPMP is converted or moved to Moco (Molybdoenzyme molybdenum cofactor) by MOCS2, then GPHN.
3. Moco is converted or moved to Moco(sulfide) (Thio-molybdenum cofactor) by MOCOS.

## Metabolites
GTP (C00044)
Precursor Z (C18239)
Molybdoenzyme molybdenum cofactor (C18237)
Thio-molybdenum cofactor (C21486)

## Genes
MOCS1; molybdenum cofactor synthesis 1 (GeneID 4337)
MOCS2; molybdenum cofactor synthesis 2 (GeneID 4338)
GPHN; gephyrin (GeneID 10243)
MOCOS; molybdenum cofactor sulfurase (GeneID 55034)

Name of this network: Molybdenum cofactor biosynthesis
KEGG network element N00890, Homo sapiens
Type: Reference

## Network maps
Molybdenum cofactor biosynthesis (nt06025)

## Pathways
Folate biosynthesis (hsa00790)
